Pathway figure: Gene network analysis and interaction subnetworks
Paper: RNA-Seq reveals differential expression profiles and functional annotation of genes involved in retinal degeneration in Pde6c mutant Danio rerio. Madhu Sudhana Saddala, et al. BMC Genomics. 2020;21:132. PMC7006399, F6
Possible Homo sapiens genes, matched automatically to the figure's text: PDE6A, RHO, GNAT2, CYBB, GNAT1, ITGB5, CANX, CALR, ITGAV, G6PC3, HK1, PCK1, IRS2, MTOR, PPP1CB, DLAT, BRAF, GSK3B, PRKCI, PGK1, ALDH7A1

Caption: The gene network analysis and interaction subnetworks. a Phototransduction pathway; b The phagosome pathway; c The glycolysis/gluconeogenesis pathway; D The insulin signaling pathway subnetwork
